NRXN2 (Homo sapiens): relations recorded in Comparative Toxicogenomics Database
Gene-to-gene relations here were derived automatically, often by joining two papers through a shared chemical. They need not mean that one gene acts on the other.

NRXN2 has its expression controlled by NOG [PMID 27188386]; PON1 [PMID 21673326].
NRXN2 has its state changed by ABCB1 [PMID 25728017, 28903495]; ALAD [PMID 16341691, 19515364, 20510440, 28903495, 30025905, 30081045]; ALDH2 [PMID 28212632, 28903495]; BACH1 [PMID 28903495, 36096218]; GCLM [PMID 25728017, 28903495]; GSTT1 [PMID 25728017, 28903495]; HECTD4 [PMID 28212632, 28903495]; MT2A [PMID 22005883, 28903495]; MYL2 [PMID 28212632, 28903495]; SLC11A2 [PMID 25483413, 28903495]; SLC4A7 [PMID 17687451, 28903495]; STIM1 [PMID 24953315, 28903495]; TRPC1 [PMID 24953315, 28903495]; VDR [PMID 19515364, 20692022, 23433214, 28903495].
NRXN2 is affected by 4,4'-sulfonyldiphenol [PMID 31601247]; Arsenic [PMID 25304211]; CGP 52608 [PMID 28238834]; N(alpha)-methyl-L-tryptophan [PMID 31054353]; O-methyleugenol [PMID 32234424]; S-(1,2-dichlorovinyl)-L-cysteine [PMID 35811015]; aflatoxin B1 [PMID 22100608, 27153756]; aldehyde [PMID 25014914]; all-trans-retinoic acid [PMID 21934132]; arsenite(3-) [PMID 23974009]; belinostat [PMID 26272509, 27188386]; benzo[a]pyrene [PMID 27901495, 30157460, 32234424]; bis(2-ethylhexyl) phthalate [PMID 31163220]; bisphenol A [PMID 31601247]; butanal [PMID 26079696]; crocidolite asbestos [PMID 29523930]; diazinon [PMID 22964155]; dorsomorphin [PMID 27188386]; hydralazine [PMID 17183730]; lead(0) [PMID 28903495]; niclosamide [PMID 36318118]; panobinostat [PMID 27188386]; paracetamol [PMID 22230336, 29067470]; pentanal [PMID 26079696]; phenylmercury acetate [PMID 26272509, 27188386].
NRXN2 is affected by propanal [PMID 26079696]; trichostatin A [PMID 24935251, 26272509, 27188386]; triclosan [PMID 30510588]; valproic acid [PMID 17183730, 25979313, 29154799]; vorinostat [PMID 27188386].
NRXN2 is in a complex with RORA.